# CENPN
Organism: Homo sapiens
Identifier: Q96H22
Protein name: Centromere protein N

Regulation collected from pathway and interaction resources:
- ESR1 (Estrogen receptor) regulates transcription of CENPN [HTRIdb; PMID 18414489]
- FOXP3 (Forkhead box protein P3) regulates transcription of CENPN [HTRIdb; PMID 20554955]

Intercellular roles and location: intracellular